Pathway: ubiquinone biosynthesis
Organism: Sinorhizobium fredii (strain NBRC 101917 / NGR234)

Class: Cofactor biosynthesis

Member: Ubiquinone/menaquinone biosynthesis C-methyltransferase UbiE, gene ubiE (NGR_c37130), UniProt C3MCY6, EC 2.1.1.163, 2.1.1.201
  a 2-demethylmenaquinol + S-adenosyl-L-methionine = a menaquinol + S-adenosyl-L-homocysteine + H(+) [RHEA:42640]
  a 2-methoxy-6-(all-trans-polyprenyl)benzene-1,4-diol + S-adenosyl-L-methionine = a 5-methoxy-2-methyl-3-(all-trans-polyprenyl)benzene-1,4-diol + S-adenosyl-L-homocysteine + H(+) [RHEA:28286]
  Evidence for the pathway: by sequence model
Member: Ubiquinone biosynthesis O-methyltransferase, gene ubiG (NGR_c26610), UniProt C3MHQ9, EC 2.1.1.222, 2.1.1.64
  a 3-demethylubiquinol + S-adenosyl-L-methionine = a ubiquinol + S-adenosyl-L-homocysteine + H(+) [RHEA:44380]
  a 3-(all-trans-polyprenyl)benzene-1,2-diol + S-adenosyl-L-methionine = a 2-methoxy-6-(all-trans-polyprenyl)phenol + S-adenosyl-L-homocysteine + H(+) [RHEA:31411]
  Function: O-methyltransferase that catalyzes the 2 O-methylation steps in the ubiquinone biosynthetic pathway.
  Evidence for the pathway: by sequence model
